Participants:
- chenodeoxycholoyl-CoA [chenodeoxycholoyl-CoA(4−)]: CHEBI:62989; formula C45H70N7O19P3S, charge -4; SMILES C[C@H](CCC(=O)SCCNC(=O)CCNC(=O)[C@H](O)C(C)(C)COP(=O)([O-])OP(=O)([O-])OC[C@H]1O[C@@H](n2cnc3c(N)ncnc32)[C@H](O)[C@@H]1OP(=O)([O-])[O-])[C@H]1CC[C@H]2[C@@H]3[C@H](O)C[C@@H]4C[C@H](O)CC[C@]4(C)[C@H]3CC[C@]12C
- taurine [taurine zwitterion]: CHEBI:507393; formula C2H7NO3S, charge 0; SMILES [NH3+]CCS(=O)(=O)[O-]
- taurochenodeoxycholate: CHEBI:9407; formula C26H44NO6S, charge -1; SMILES C[C@H](CCC(=O)NCCS(=O)(=O)[O-])[C@H]1CC[C@H]2[C@@H]3[C@H](O)C[C@@H]4C[C@H](O)CC[C@]4(C)[C@H]3CC[C@]12C
- CoA [coenzyme A(4−)]: CHEBI:57287; formula C21H32N7O16P3S, charge -4; SMILES CC(C)(COP(=O)([O-])OP(=O)([O-])OC[C@H]1O[C@@H](n2cnc3c(N)ncnc32)[C@H](O)[C@@H]1OP(=O)([O-])[O-])[C@@H](O)C(=O)NCCC(=O)NCCS
- H(+) [hydron]: CHEBI:15378; formula H, charge 1; SMILES [H+]
Reaction SMILES (left to right): [H][C@@]12C[C@H](O)CC[C@]1(C)[C@@]1([H])CC[C@]3(C)[C@@]([H])([C@]([H])(C)CCC(=O)SCCNC(=O)CCNC(=O)[C@H](O)C(C)(C)COP(=O)([O-])OP(=O)([O-])OC[C@H]4O[C@@H](N5C=NC6=C5N=CN=C6N)[C@H](O)[C@@H]4OP(=O)([O-])[O-])CC[C@@]3([H])[C@]1([H])[C@H](O)C2.[NH3+]CCS(=O)(=O)[O-]>>[H][C@@]12C[C@H](O)CC[C@]1(C)[C@@]1([H])CC[C@@]3(C)[C@@]([H])(CC[C@]3([H])[C@H](C)CCC(=O)NCCS(=O)(=O)[O-])[C@]1([H])[C@H](O)C2.CC(C)(COP(=O)([O-])OP(=O)([O-])OC[C@H]1O[C@@H](N2C=NC3=C2N=CN=C3N)[C@H](O)[C@@H]1OP(=O)([O-])[O-])[C@@H](O)C(=O)NCCC(=O)NCCS.[H+]
Status: approved, chemically balanced.

Enzymes curated in Swiss-Prot (3 proteins, 3 organisms):
- Homo sapiens (Human): BAAT, Bile acid-CoA:amino acid N-acyltransferase (Q14032; physiological direction left-to-right; experimental; PMID:12810727)
- Mus musculus (Mouse): Baat, Bile acid-CoA:amino acid N-acyltransferase (Q91X34; physiological direction left-to-right; by similarity)
- Rattus norvegicus (Rat): Baat, Bile acid-CoA:amino acid N-acyltransferase (Q63276; physiological direction left-to-right; by similarity)

Literature: PMID:12810727, PMID:624713

These participants make up RHEA:49784: chenodeoxycholoyl-CoA + taurine = taurochenodeoxycholate + CoA + H(+)
Cross-references: Reactome R-HSA-193491.3; MetaCyc RXN-9852; KEGG R08745
